Organism: Homo sapiens

Complexes listed under this subunit:
[this subunit] x8 [PDB; PDB:5dzn, PDB:5f7f, PDB:5f7h]

Subunit: TIMD4